Organism: Francisella tularensis subsp. holarctica (strain LVS)

Member: Aconitate hydratase A, gene acn (FTL_1772), UniProt Q2A1K3, EC 4.2.1.3, 4.2.1.99
  citrate = D-threo-isocitrate [RHEA:10336]
  (2S,3R)-3-hydroxybutane-1,2,3-tricarboxylate = 2-methyl-cis-aconitate + H2O [RHEA:17941]
  Cofactors: [4Fe-4S] cluster
  Evidence for the pathway: by similarity

Pathway: propanoate degradation (organic acid metabolism) in Francisella tularensis subsp. holarctica (strain LVS).
